Possible Homo sapiens genes, matched automatically to the figure's text: TLR4, MYD88, KEAP1, FAS, PPARA

Caption: Mechanisms of fucoxanthin on alleviating NAFLD.
Paper: Fucoxanthin Attenuates Free Fatty Acid-Induced Nonalcoholic Fatty Liver Disease by Regulating Lipid Metabolism/Oxidative Stress/Inflammation via the AMPK/Nrf2/TLR4 Signaling Pathway. Jiena Ye, et al. Mar Drugs. 2022 Apr;20(4):225. PMC9027317, F10
Pathway figure: Fucoxanthin Attenuates Free Fatty Acid-Induced Nonalcoholic Fatty Liver Disease by Regulating Lipid Metabolism/Oxidative Stress/Inflammation via the AMPK/Nrf2/TLR4 Signaling Pathway
